EC 2.3.1.221: noranthrone synthase (BRENDA)
Reaction: 7 malonyl-CoA + hexanoyl-[acyl-carrier protein] = 7 CoA + norsolorinic acid anthrone + [acyl-carrier protein] + 7 CO2 + 2 H2O
Class: Transferases > Acyltransferases > Transferring groups other than aminoacyl groups
Synonyms: norsolorinic acid anthrone synthase, norsolorinic acid anthrone-producing polyketide synthase, PksA, polyketide synthase A
BRENDA pathways: aflatoxin biosynthesis
MetaCyc pathways: (1'S,5'S)-averufin biosynthesis

Crawford, J.M.; Thomas, P.M.; Scheerer, J.R.; Vagstad, A.L.; Kelleher, N.L.; Townsend, C.A. Deconstruction of iterative multidomain polyketide synthase function (2008), Science, 320, 243-246.
Organisms: Aspergillus parasiticus
Protein: gene pksA
Reaction and mechanism: 7 malonyl-CoA + hexanoyl-[acyl-carrier protein] = 7 CoA + norsolorinic acid anthrone + [acyl-carrier protein] + 7 CO2 + 2 H2O (a product template domain unites with the ketosynthase and thioesterase in this IPKS system to assemble precisely seven malonyl-derived building blocks to a hexanoyl starter unit and mediate a specific cyclization cascade. These mechanistic features are general for IPKS-catalyzed production of aromatic polyketides)
Natural substrates and products: 7 malonyl-CoA + hexanoyl-[acyl-carrier protein] -> 7 CoA + norsolorinic acid anthrone + [acyl-carrier protein] + 7 CO2 + 2 H2O
Function: metabolism (PksA is involved in the synthesis of norsolorinic acid, an intermediate in the biosynthesis of the environmental carcinogen aflatoxin B1); physiological function (PksA, which initiates biosynthesis of the environmental carcinogen aflatoxin B1, is one of the multidomain iterative polyketide synthases, IPKSs)
Subunits: domain structure, and dissection of domains, interactions, overview
Cloning: gene pksA, cloning of various mono-, di-, and tridomains for combinatorial reconstitution experiments, expression of the either C- or N-terminally His6-tagged protein fragments in Escherichia coli
Purification: recombinant C- or N-terminally His6-tagged mono-, di-, and tridomains protein fragments from Escherichia coli by metal affinity cromatography
Names used: norsolorinic acid anthrone synthase; PksA; polyketide synthase A

Vagstad, A.L.; Bumpus, S.B.; Belecki, K.; Kelleher, N.L.; Townsend, C.A. Interrogation of global active site occupancy of a fungal iterative polyketide synthase reveals strategies for maintaining biosynthetic fidelity (2012), J. Am. Chem. Soc., 134, 6865-6877.
Organisms: Aspergillus parasiticus
Natural substrates and products: 7 malonyl-CoA + hexanoyl-[acyl-carrier protein] -> 7 CoA + norsolorinic acid anthrone + [acyl-carrier protein] + 7 CO2 + 2 H2O
Substrates and products: 7 malonyl-CoA + acetyl-[acyl-carrier protein] -> ?; 7 malonyl-CoA + hexanoyl-[acyl-carrier protein] -> 7 CoA + norsolorinic acid anthrone + [acyl-carrier protein] + 7 CO2 + 2 H2O (ACP-bound intermediates and major products of the reaction, overview); processivity of polyketide extension and substrate specificity, overview. The enzyme shows activity against hexanoyl- and acetyl-, but not malonyl-CoA. Rapid loading of extension units onto the carrier domain facilitates efficient chain extension in a manner kinetically favorable to ultimate product formation. Essential roles of the product template and thioesterase domains for cyclization and product release, editing role for the thioesterase domain
KM: 1.46 mM for hexanoyl-[acyl-carrier protein] (pH 7.0, 22°C); 15.38 mM for acetyl-[acyl-carrier protein] (pH 7.0, 22°C)
kcat: 0.0407 s-1 for acetyl-[acyl-carrier protein] (pH 7.0, 22°C); 0.0472 s-1 for hexanoyl-[acyl-carrier protein] (pH 7.0, 22°C)
kcat/KM: 0.0026 mM-1 s-1 for acetyl-[acyl-carrier protein] (pH 7.0, 22°C); 0.032 mM-1 s-1 for hexanoyl-[acyl-carrier protein] (pH 7.0, 22°C)
Function: metabolism (the the norsolorinic acid anthrone-producing polyketide synthase, PksA, is involved in the aflatoxin biosynthetic pathway in Aspergillus parasiticus); the enzyme also has an editing function for the C-terminal thioesterase domain beyond its synthetic role in Claisen/Dieckmann cyclization and product release. Domain architecture and expected enzyme-bound intermediates of PksA, overview
Variants: S1937A (inactive mutant)
Subunits: PksA domain structure, from N- to C-terminus including the starter unit: acylcarrier protein transacylase (SAT), beta-ketoacyl synthase (KS), malonyl-CoA: acyl-carrier protein transacylase (MAT), product template (PT), acyl-carrier protein (ACP), and thioesterase/Claisen cyclase (TE/CLC)
pH optimum: 7 (assay at)
Temperature optimum: 22 °C (assay at room temperature)
Cloning: expression of N-terminally His6-tagged enzyme domains in Escherichia coli strain BL21(DE3)
Purification: recombinant N-terminally His6-tagged enzyme domains from Escherichia coli strain BL21(DE3)
Names used: norsolorinic acid anthrone-producing polyketide synthase; PksA

Chang, P.K.; Cary, J.W.; Yu, J.; Bhatnagar, D.; Cleveland, T.E. The Aspergillus parasiticus polyketide synthase gene pksA, a homolog of Aspergillus nidulans wA, is required for aflatoxin B1 biosynthesis (1995), Mol. Gen. Genet., 248, 270-277.
Organisms: Aspergillus parasiticus, Aspergillus parasiticus SRRC 2043 / RHN1
Protein: aflC (Q12053) (gene pksA) [Aspergillus parasiticus, Aspergillus parasiticus SRRC 2043 / RHN1]
Function: evolution (the pksA gene is located in the aflatoxin pathway gene cluster and is linked to the nor-1 gene, an aflatoxin pathway gene required for converting norsolorinic acid to averantin) [Aspergillus parasiticus]; malfunction (strain SRRC 2043 is a disruption mutant defective in the pksA locus. Disruption of pksA results in an inability to produce aflatoxin intermediates) [Aspergillus parasiticus]; metabolism (pksA is a polyketide synthase gene required for the early steps of aflatoxin biosynthesis) [Aspergillus parasiticus]
Source tissue: mycelium [Aspergillus parasiticus]
Variants: construction of strain SRRC 2043, a disruption mutant defective in the pksA locus [Aspergillus parasiticus]
Cloning: gene pksA, DNA and amino acid sequence determination and analysis [Aspergillus parasiticus]

Crawford, J.M.; Korman, T.P.; Labonte, J.W.; Vagstad, A.L.; Hill, E.A.; Kamari-Bidkorpeh, O.; Tsai, S.C.; Townsend, C.A. Structural basis for biosynthetic programming of fungal aromatic polyketide cyclization (2009), Nature, 461, 1139-1143.
Organisms: Aspergillus parasiticus
Protein: gene pksA
Reaction and mechanism: 7 malonyl-CoA + hexanoyl-[acyl-carrier protein] = 7 CoA + norsolorinic acid anthrone + [acyl-carrier protein] + 7 CO2 + 2 H2O (reaction mechanism, overview. The SAT domain in PksA selects a hexanoyl starter unit. The MAT domain loads the free ACP with malonyl units. After seven successive condensation events with malonyl-ACP catalysed in te ketoacyl synthase domain, the linear ACP-bound polyketide is cyclized (C4-C9 and C2-C11 cyclization events) and aromatized in the product template domain to give the bicyclic intermediate. The thioesterase domain catalyses C-C cyclization to release anthrone, which undergoes oxidation to the anthraquinone norsolorinic acid, to initiate the complex biosynthetic pathway to aflatoxin B1)
Natural substrates and products: 7 malonyl-CoA + hexanoyl-[acyl-carrier protein] -> 7 CoA + norsolorinic acid anthrone + [acyl-carrier protein] + 7 CO2 + 2 H2O
Function: metabolism (biosynthesis of norsolorinic acid anthrone by PksA, detailed overview)
Subunits: domain organization of PksA with acyl-carrier protein (ACP), acyl transacylase (AT), dehydrase (DH), enoyl reductase (ER), ketoreductase (KR), ketoacyl synthase (KS), pseudomethyltransferase (PsiMT), starter unit:ACP transacylase (SAT), and thioesterase (TE), structure model, overview
Cloning: expression of wild-type and mutant proteins in Escherichia coli strains BL21(DE3) or Rosetta2(DE3)
Purification: recombinant wild-type and mutant proteins from Escherichia coli strains BL21(DE3) or Rosetta2(DE3)
Names used: PksA

Korman, T.P.; Crawford, J.M.; Labonte, J.W.; Newman, A.G.; Wong, J.; Townsend, C.A.; Tsai, S.C. Structure and function of an iterative polyketide synthase thioesterase domain catalyzing Claisen cyclization in aflatoxin biosynthesis (2010), Proc. Natl. Acad. Sci. USA, 107, 6246-6251.
Organisms: Aspergillus sp.
Protein: TGS1 (Q12052)
Reaction and mechanism: 7 malonyl-CoA + hexanoyl-[acyl-carrier protein] = 7 CoA + norsolorinic acid anthrone + [acyl-carrier protein] + 7 CO2 + 2 H2O (mechanism of thioesterase/Claisen cyclase-catalyzed chain-termination of fungal aromatic polyketide biosynthesis. The ACP of the ACP-bound substrate is displaced upon thioesterase-catalyzed transesterification. Rotation of the substrate side chain can occur once the ACP leaves the pocket, and the thioesterase can then close. Thioesterase conformational constraints as observed in the closed-form crystal structure guide Claisen-type cyclization to release noranthrone, i.e. norsolorinic acid anthrone, the polyketide precursor of aflatoxin B1. Domain structure and reaction mechanism, detailed overview)
Natural substrates and products: 7 malonyl-CoA + hexanoyl-[acyl-carrier protein] -> 7 CoA + norsolorinic acid anthrone + [acyl-carrier protein] + 7 CO2 + 2 H2O
Function: metabolism (polyketide synthase A is a multidomain PKS central to the biosynthesis of aflatoxin B1, a potent environmental carcinogen); the synthetic versatility of thioesterase domains in fungal nonreducing, iterative PKSs extends to Claisen cyclase chemistry by catalyzing C-C ring closure reactions as opposed to thioester hydrolysis or O-C/N-C macrocyclization observed in other thioesterase structures. Catalysis of C-C bond formation as a product release mechanism dramatically expands the synthetic potential of PKSs, structural analyses of the thioesterase/CLC domain in polyketide synthase A
Variants: D1964N (site-directed mutagenesis of a catalytic residue); D2070N (site-directed mutagenesis, the mutation results in only a slightly reduced rate of hydrolysis compared to the apo-mutant); H2088F (site-directed mutagenesis of a catalytic residue); S1937A (site-directed mutagenesis of a catalytic residue)
Subunits: domain architecture, the enzyme shows an alpha/beta-hydrolase fold in the catalytic closed form with a distinct hydrophobic substrate-binding chamber involving the PksA thioesterase/Claisen cyclase residues Ser1937, His2088, and Asp1964, which constitute the catalytic triad conserved in the alpha/beta-hydrolase family, detailed overview
pH optimum: 7.5 (assay at)
Temperature optimum: 25 °C (assay at)
Crystal structure: purified recombinant selenomethionine-labeled of PksA TE, sitting drop vapour diffusion method, 5 mg/ml protein in 20 mM Tris-HCl pH 7.5 containing 5% glycerol and 2 mM DTT is mixed with well solution containing 0.2 M ammonium acetate, 0.1 M sodium citrate pH 5.6, and 30% PEG 4000, 25°C, 2 days, X-ray diffraction structure determination and analysis, modeling
Cloning: expression of recombinant His-tagged thioesterase/Claisen cyclase in Escherichia coli, expression of the selenomethionine-labeled PksA TE in Escherichia coli methionine auxotroph strain B834(DE3)
Purification: recombinant His-tagged thioesterase/Claisen cyclase and selenomethionine-labeled PksA TE from Escherichia coli
Names used: PksA; polyketide synthase A